Reaction: Reduced-Cytochromes-o = Cytochromes-B-Reduced
Not balanced or not checked.
Compounds:
- Reduced-Cytochromes-o (MNXM681090; seedM:cpd28066)
- Cytochromes-B-Reduced (MNXM726612; seedM:cpd26781), C34H30FeN4O4*, charge -2, SMILES [*][Fe-2]123N4C5=CC6=C(C=C)C(C)=C(C=C7C(C)=C(CCC(=O)[O-])C(=[N+]71)[CH+]C1=C(CCC(=O)[O-])C(C)=C(C=C4C(C=C)=C5C)N12)N63

The same reaction in each source database:
- ModelSEED: Cytochromes-B-Reduced = Reduced-Cytochromes-o

Names: CYTC-RED-RXN.c

Source identifiers: ModelSEED rxn19353
MetaNetX MNXR175382
